Reaction: H2O + D-Threonine amide <-> NH3 + D-Threonine (SABIO-RK)

Ochrobactrum anthropi: D-stereospecific aminopeptidase (EC 3.4.11.19).
  D-Threonine amide + H2O => NH3 + D-Threonine; pH 8, 30 °C; concentration(D-Threonine amide) 0 to 0.1 M, Vmax 0.001005 katal g^-1, Km(D-Threonine amide) 0.1 M